Organism: Staphylococcaceae
Source: RegPrecise 3
Regulator type: RNA regulatory element
Genomes: Staphylococcus aureus subsp. aureus N315 (2 genes); Staphylococcus epidermidis ATCC 12228 (2 genes); Staphylococcus haemolyticus JCSC1435 (2 genes); Staphylococcus saprophyticus subsp. saprophyticus ATCC 15305 (2 genes); Staphylococcus carnosus subsp. carnosus TM300 (2 genes); Macrococcus caseolyticus JCSC5402 (2 genes); Staphylococcus capitis SK14 (2 genes)

Regulated gene orthologs, most conserved first:
- rplM (LSU ribosomal protein L13p (L13Ae)): 7 of 7 genomes (SA2017, SE1791, SH0835, SSP0695, Sca_1703, MCCL_0227, STACA0001_1277)
- rpsI (SSU ribosomal protein S9p (S16e)): 7 of 7 genomes (SA2016, SE1790, SH0836, SSP0696, Sca_1702, MCCL_0228, STACA0001_1278)

Regulog: L13_leader - Staphylococcaceae
Biological process: Ribosome biogenesis
Regulator family: RF00555
